Etoposide
Mus musculus, Comparative Toxicogenomics Database, MeSH D005047

Etoposide results in increased expression of mRNA:
- Abhd4, Aco1, Alas1, Apaf1, Apol8, Ccng1, Cdc42bpg, Cercam, Ces1d, Ces2a, Ces2e, Ces2g, Cgref1, Crip2, Cyp2c29, Cyp2c55, Cyp3a44, Dcaf4, Ddr1, Efs, Exoc4, Fosl1, Gpx3, Gria3, Gsta4, Igdcc4, Inka2, Klhl26, Man2b1, Mcam, Nherf1, Npnt, P2rx7, Papss2, Phlda3, Pm20d1, Rtkn, Scn3b, Serpine2, Slc4a11, Sytl1, Tbc1d8, Tm7sf3, Tmbim4, Upp2, Vkorc1, Zfp365, Zfp750 (PMID 25270620)
- Btg2, Ephx1, Perp (PMID 21382384)
- Bscl2, Srxn1 (PMID 22003191)
- Cdkn1a, Tpt1 (PMID 24067374)
- Fas, Fasl (PMID 12513834)
- Fth1, Nqo1 (PMID 20980392)
- Il1b, Tnf (PMID 18523641)
- Abcc1 (PMID 10856430)
- Il6 (PMID 17003255)
- STK17A (PMID 21489989)
- Tnfrsf11b (PMID 11459812)

Etoposide results in decreased expression of mRNA:
- Ankrd27, Aplp1, Aqp1, Areg, Arsa, Atf4, Atp13a4, Aurka, Chac1, Cobl, Col4a1, Cyp2s1, Dbf4, Dmrt1, Ednrb, Eif2s2, Entpd2, Fyn, Fzd5, Gpihbp1, Hal, Hamp, Hmces, Igsf11, Kcne3, Kif23, Lap3, Lyz1, Mras, Mrc1, Msc, Mthfd2, Nectin2, Nr0b1, Nupr1, Pcbp4, Pck2, Pde2a, Plk1, Plpp2, Slc35f2, Slc7a3, Spp1, Stmn2, Tbl1x, Tex264, Tgif2, Tmem204, Trib3, Trim2 (PMID 25270620)
- Lhx1, Sohlh1 (PMID 29733421)
- Bcl2 (PMID 19408126)
- Ogg1 (PMID 23872129)
- Tnfsf11 (PMID 11459812)

Etoposide results in decreased expression of protein:
- Atp5po, Atp6v1a, Dpysl2, Eno1, Ganab, Hnrnph2, Me2, Pabpc1, Prdx1, Tufm, Txnl1 (PMID 29733421)
- Top2a, Top2b (PMID 10856430)
- Bcl2 (PMID 19408126)

Etoposide results in increased expression of protein:
- Gapdh, Hspe1, Kit, Stip1 (PMID 29733421)
- Cdkn1a, Trp53 (PMID 21526190)
- H2ax (PMID 17875725)
- Il6 (PMID 17003255)
- Srxn1 (PMID 27358234)
- Tpt1 (PMID 24067374)

Etoposide results in increased phosphorylation of protein:
- Atr, Chek2 (PMID 22242153)
- Mapkapk2 (PMID 17003255)

Etoposide results in increased activity of protein:
- Casp3 (PMID 20573984)
- Casp7 (PMID 22275372)
- Gsk3b (PMID 19408126)

Etoposide affects the localization of protein:
- Tbpl1 (PMID 17085973)
- Tpp2 (PMID 20643100)

Etoposide results in increased secretion of protein:
- Il6 (PMID 17003255)

Etoposide results in decreased activity of protein:
- Top2a (PMID 15211611)

Interactions in context:
- ABCC1 protein results in decreased susceptibility to Etoposide (PMID 10856430)
- ABCC1 protein results in decreased uptake of Etoposide (PMID 10856430)
- ABCC1 results in decreased susceptibility to Etoposide (PMID 8968083)
- Glucose inhibits the reaction [Sodium Azide inhibits the reaction [ABCC1 protein results in decreased uptake of Etoposide]] (PMID 10856430)
- Sodium Azide inhibits the reaction [ABCC1 protein results in decreased uptake of Etoposide] (PMID 10856430)
- Verapamil inhibits the reaction [ABCC1 protein results in decreased susceptibility to Etoposide] (PMID 10856430)
- Verapamil inhibits the reaction [ABCC1 protein results in decreased uptake of Etoposide] (PMID 10856430)
- [Etoposide co-treated with Cisplatin co-treated with Bleomycin] results in decreased expression of ALDOC protein (PMID 29733421)
- [Etoposide co-treated with Cisplatin co-treated with Bleomycin] results in decreased expression of ANXA7 protein (PMID 29733421)
- ARIH1 mutant form results in increased susceptibility to Etoposide (PMID 25624349)
- Etoposide results in increased phosphorylation of and results in increased activity of ATM protein (PMID 22242153)
- [Etoposide co-treated with Cisplatin co-treated with Bleomycin] results in increased expression of ATP5ME protein (PMID 29733421)
- [Etoposide co-treated with Cisplatin co-treated with Bleomycin] results in decreased expression of ATP6V1A protein (PMID 29733421)
- BAK1 protein affects the susceptibility to Etoposide (PMID 16077961)
- BAX protein affects the susceptibility to Etoposide (PMID 16077961)
- BBC3 protein affects the susceptibility to Etoposide (PMID 20477944)
- BCL2 protein affects the reaction [[Etoposide results in increased activity of GSK3B protein] which results in increased activity of CASP3 protein] (PMID 19408126)
- [G(M3) Ganglioside results in increased expression of BCL2 protein] which results in decreased susceptibility to Etoposide (PMID 16571667)
- Lithium Chloride inhibits the reaction [Etoposide results in decreased expression of BCL2 mRNA] (PMID 19408126)
- Lithium Chloride inhibits the reaction [Etoposide results in decreased expression of BCL2 protein] (PMID 19408126)
- [Etoposide co-treated with Cisplatin co-treated with Bleomycin] results in decreased expression of BCL6B mRNA (PMID 29733421)
- TRP53 protein affects the reaction [Etoposide results in increased expression of BTG2 mRNA] (PMID 22003191)
- 2-tert-butylhydroquinone inhibits the reaction [Etoposide results in increased cleavage of and results in increased activity of CASP3 protein] (PMID 22275372)
- [Etoposide results in increased activity of GSK3B protein] which results in increased activity of CASP3 protein (PMID 19408126)
- Etoposide results in increased cleavage of and results in increased activity of CASP3 protein (PMID 22275372)
- HIPK2 gene mutant form promotes the reaction [Etoposide results in increased activity of CASP3 protein] (PMID 20573984)
- Metoclopramide inhibits the reaction [Etoposide results in increased activity of CASP3 protein] (PMID 29027213)
- 2-tert-butylhydroquinone inhibits the reaction [Etoposide results in increased activity of CASP7 protein] (PMID 22275372)
- [Etoposide co-treated with Cisplatin co-treated with Bleomycin] results in decreased expression of CCT8 protein (PMID 29733421)
- [CDKN2A gene mutant form results in increased expression of CDKN2A protein alternative form] inhibits the reaction [Etoposide results in increased expression of CDKN1A protein] (PMID 21526190)
- TRP53 affects the reaction [Etoposide results in increased expression of CDKN1A mRNA] (PMID 24067374)
- [CDKN2A gene mutant form results in increased expression of CDKN2A protein alternative form] inhibits the reaction [Etoposide results in increased expression of TRP53 protein] (PMID 21526190, 21526190)
- Etoposide results in increased expression of and results in increased phosphorylation of CREB1 protein (PMID 20573984)
- HIPK2 gene mutant form inhibits the reaction [Etoposide results in increased expression of and results in increased phosphorylation of CREB1 protein] (PMID 20573984)
- EIF3A results in increased susceptibility to Etoposide (PMID 21610145)
- HIPK2 protein promotes the reaction [Etoposide results in increased expression of FTH1 mRNA] (PMID 20980392)
- [Etoposide co-treated with Cisplatin co-treated with Bleomycin] results in decreased expression of GANAB protein (PMID 29733421)
- GJA1 protein affects the reaction [Simvastatin results in increased susceptibility to Etoposide] (PMID 23978459)
- GJA1 protein results in increased susceptibility to Etoposide (PMID 23978459)
- Tetradecanoylphorbol Acetate affects the reaction [GJA1 protein results in increased susceptibility to Etoposide] (PMID 23978459)
- 4-(4-fluorophenyl)-2-(4-hydroxyphenyl)-5-(4-pyridyl)imidazole inhibits the reaction [Etoposide results in increased expression of H2AX protein] (PMID 20643100)
- H2AX protein results in decreased susceptibility to Etoposide (PMID 21555580)
- RAD54B protein affects the reaction [Etoposide results in increased expression of H2AX protein] (PMID 33823233)
- TOP2B protein affects the reaction [Etoposide results in increased expression of H2AX protein] (PMID 17875725)
- HIPK2 protein promotes the reaction [Etoposide results in increased expression of NQO1 mRNA] (PMID 20980392)
- HIPK2 results in decreased susceptibility to Etoposide (PMID 20573984)
- HTATIP2 protein results in increased susceptibility to Etoposide (PMID 16799960)
- IKBKB protein affects the susceptibility to Etoposide (PMID 20159942)
- (4-(5-(4-fluorophenyl)-2-methylsulfanyl-3H-imidazol-4-yl)pyridin-2-yl)-(1-phenylethyl)amine inhibits the reaction [Etoposide results in increased expression of IL6 mRNA] (PMID 17003255)
- (4-(5-(4-fluorophenyl)-2-methylsulfanyl-3H-imidazol-4-yl)pyridin-2-yl)-(1-phenylethyl)amine inhibits the reaction [Etoposide results in increased secretion of IL6 protein] (PMID 17003255)
- [Etoposide co-treated with Cisplatin co-treated with Bleomycin] results in increased expression of KIT protein (PMID 29733421)
- [Etoposide co-treated with Cisplatin co-treated with Bleomycin] results in decreased expression of LHX1 mRNA (PMID 29733421)
- LXN protein results in increased susceptibility to Etoposide (PMID 25341047)
- (4-(5-(4-fluorophenyl)-2-methylsulfanyl-3H-imidazol-4-yl)pyridin-2-yl)-(1-phenylethyl)amine inhibits the reaction [Etoposide results in increased phosphorylation of MAPKAPK2 protein] (PMID 17003255)
- [Etoposide co-treated with Cisplatin co-treated with Bleomycin] results in decreased expression of MDH2 protein (PMID 29733421)
- [Etoposide co-treated with Cisplatin co-treated with Bleomycin] results in decreased expression of NIT2 protein (PMID 29733421)
- [Etoposide co-treated with Cisplatin co-treated with Bleomycin] results in decreased expression of OAT protein (PMID 29733421)
- wogonin inhibits the reaction [Etoposide results in decreased expression of OGG1 mRNA] (PMID 23872129)
- [Etoposide co-treated with Cisplatin co-treated with Bleomycin] results in decreased expression of PCBP2 protein (PMID 29733421)
- POLQ results in decreased susceptibility to Etoposide (PMID 21883722)
- [Etoposide co-treated with Cisplatin co-treated with Bleomycin] results in decreased expression of PSMD13 protein (PMID 29733421)
- ST3GAL5 protein results in decreased susceptibility to Etoposide (PMID 16571667)
- [Etoposide co-treated with Cisplatin co-treated with Bleomycin] results in decreased expression of TCP1 protein (PMID 29733421)
- TNFRSF1A protein affects the susceptibility to Etoposide (PMID 20159942)
- TOP2B protein affects the susceptibility to Etoposide (PMID 17875725)
- 4-(4-fluorophenyl)-2-(4-hydroxyphenyl)-5-(4-pyridyl)imidazole inhibits the reaction [Etoposide affects the localization of TPP2 protein] (PMID 20643100)
- Sirolimus promotes the reaction [Etoposide affects the localization of TPP2 protein] (PMID 20643100)
- U 0126 inhibits the reaction [Etoposide affects the localization of TPP2 protein] (PMID 20643100)
- Wortmannin promotes the reaction [Etoposide affects the localization of TPP2 protein] (PMID 20643100)
- TRP53 affects the reaction [Etoposide results in increased expression of TPT1 mRNA] (PMID 24067374)
- TRP53 affects the reaction [Etoposide results in increased expression of TPT1 protein] (PMID 24067374)
- TRAF2 protein affects the susceptibility to Etoposide (PMID 20159942)
- Etoposide results in increased phosphorylation of and results in increased activity of TRP53 protein (PMID 22242153)
- TRP53 protein affects the susceptibility to Etoposide (PMID 20477944)

Effects on cell and tissue processes:
- Aclarubicin inhibits the reaction [Etoposide results in increased apoptotic DNA fragmentation], in Blood Cells, Cell Line, Tumor (PMID 10089064)
- Etoposide results in increased apoptotic DNA fragmentation, in Blood Cells, Cell Line, Tumor (PMID 10089064)
- Aclarubicin inhibits the reaction [Etoposide results in increased apoptotic process], in Blood Cells, Cell Line, Tumor (PMID 10089064)
- Etoposide results in increased apoptotic process, in Cell Line, Tumor (PMID 8485807)
- Etoposide results in increased apoptotic process, in Blood Cells, Cell Line, Tumor (PMID 10089064)
- Etoposide results in increased apoptotic process, in T-Lymphocytes, Cell Line, Tumor (PMID 12513834)
- Etoposide results in increased apoptotic process, in Skull, Osteoblasts, Cell Line (PMID 18495116)
- Etoposide results in increased apoptotic process, in Skull, Osteoblasts, Cells, Cultured (PMID 18495116)
- Etoposide results in increased apoptotic process, in Skin, Fibroblasts, Cell Line (PMID 29027213)
- Etoposide results in increased apoptotic process, in Hippocampus, Cell Line (PMID 31299294)
- naringin inhibits the reaction [Etoposide results in increased apoptotic process], in Skull, Osteoblasts, Cell Line (PMID 18495116)
- naringin inhibits the reaction [Etoposide results in increased apoptotic process], in Skull, Osteoblasts, Cells, Cultured (PMID 18495116)
- Aclarubicin inhibits the reaction [Etoposide results in decreased cell cycle], in Blood Cells, Cell Line, Tumor (PMID 10089064)
- Etoposide results in decreased cell cycle, in Blood Cells, Cell Line, Tumor (PMID 10089064)
- Etoposide results in decreased cellular metabolic process, in Skin, Cell Line, Tumor (PMID 22578452)
- Etoposide results in increased cellular response to DNA damage stimulus, in Spermatogonia, Cell Line, Transformed (PMID 24571982)
- Etoposide results in increased cellular response to DNA damage stimulus, in Spermatocytes (PMID 15744785)
- Aclarubicin affects the reaction [Etoposide results in increased DNA catabolic process], in Blood Cells, Cell Line, Tumor (PMID 10089064)
- Etoposide results in increased DNA catabolic process, in Blood Cells, Cell Line, Tumor (PMID 10089064)
- [Etoposide co-treated with Cisplatin co-treated with Bleomycin] results in decreased germ-line stem cell division, in Testis, Germ Cells (PMID 29733421)
- Etoposide results in decreased germ-line stem cell division, in Testis, Germ Cells (PMID 29733421)
- Etoposide inhibits the reaction [Oxygen deficiency results in increased negative regulation of ATP biosynthetic process], in Myocytes, Cardiac, Cell Line (PMID 28942281)
- Etoposide results in increased negative regulation of cell population proliferation, in T-Lymphocytes, Cells, Cultured (PMID 29200404)
- Etoposide affects negative regulation of DNA repair, in Bone Marrow (PMID 23872129)
- wogonin inhibits the reaction [Etoposide affects negative regulation of DNA repair], in Bone Marrow (PMID 23872129)
- Etoposide affects negative regulation of DNA topoisomerase (ATP-hydrolyzing) activity, in Bone Marrow (PMID 23872129)
- Etoposide results in increased negative regulation of hh target transcription factor activity, in NIH 3T3 Cells (PMID 30818834)
- [Etoposide co-treated with Cisplatin co-treated with Bleomycin] results in increased negative regulation of male germ cell proliferation, in Testis, Germ Cells (PMID 29733421)
- Etoposide results in increased negative regulation of male germ cell proliferation, in Testis, Germ Cells (PMID 29733421)
- Etoposide results in increased nucleic acid phosphodiester bond hydrolysis, in Lymphocytes, Cell Line, Tumor (PMID 2836060)
- BBC3 protein affects the reaction [Etoposide affects positive regulation of apoptotic process], in Brain, Neurons, Cells, Cultured (PMID 20477944)
- Etoposide affects positive regulation of apoptotic process, in Bone Marrow (PMID 23872129)
- Etoposide affects positive regulation of apoptotic process, in Brain, Neurons, Cells, Cultured (PMID 20477944)
- Etoposide results in increased positive regulation of apoptotic process, in Testis, Germ Cells (PMID 29733421)
- [Silver co-treated with Etoposide] results in increased positive regulation of apoptotic process, in Osteocytes, Cell Line, Transformed (PMID 19760634)
- TRP53 protein affects the reaction [Etoposide affects positive regulation of apoptotic process], in Brain, Neurons, Cells, Cultured (PMID 20477944)
- wogonin inhibits the reaction [Etoposide affects positive regulation of apoptotic process], in Bone Marrow (PMID 23872129)
- Etoposide promotes the reaction [Gold results in increased positive regulation of cell death], in Osteocytes, Cell Line, Transformed (PMID 19760634)
- Etoposide promotes the reaction [Nanotubes, Carbon results in increased positive regulation of cell death], in Osteocytes, Cell Line, Transformed (PMID 19760634)
- Etoposide promotes the reaction [Silver results in increased positive regulation of cell death], in Osteocytes, Cell Line, Transformed (PMID 19760634)
- Etoposide results in increased positive regulation of cell death, in Osteocytes, Cell Line, Transformed (PMID 19760634)
- Gold promotes the reaction [Etoposide results in increased positive regulation of cell death], in Osteocytes, Cell Line, Transformed (PMID 19760634)
- LXN protein promotes the reaction [Etoposide results in increased positive regulation of cell death], in Lymphoid Progenitor Cells, Cell Line (PMID 25341047)
- Nanotubes, Carbon promotes the reaction [Etoposide results in increased positive regulation of cell death], in Osteocytes, Cell Line, Transformed (PMID 19760634)
- Silver promotes the reaction [Etoposide results in increased positive regulation of cell death], in Osteocytes, Cell Line, Transformed (PMID 19760634)
- Etoposide results in increased positive regulation of cellular response to oxidative stress, in Bone Marrow (PMID 23872129)
- wogonin inhibits the reaction [Etoposide results in increased positive regulation of cellular response to oxidative stress], in Bone Marrow (PMID 23872129)
- [wogonin inhibits the reaction [Etoposide results in decreased expression of OGG1 mRNA]] which affects positive regulation of DNA repair, in Bone Marrow (PMID 23872129)
- Etoposide results in decreased positive regulation of mitochondrial membrane potential, in Myocytes, Cardiac, Cell Line (PMID 28942281)
- Etoposide affects translational initiation, in Embryo, Mammalian, Fibroblasts (PMID 23396362)
- [Etoposide affects translational initiation] which results in increased expression of TRP53 protein, in Embryo, Mammalian, Fibroblasts (PMID 23396362)
- NFKB1 protein affects the reaction [[Etoposide affects translational initiation] which results in increased expression of TRP53 protein], in Embryo, Mammalian, Fibroblasts (PMID 23396362)
